Reactions recorded in ECMDB (Escherichia coli K-12 MG1655)

Xanthosine + Phosphate => Ribose-1-phosphate + Xanthine; enzyme: xanthosinephosphory-cplx
D-xylose <=> D-Xylulose; enzyme: xylisom-cplx
D-Xylulose + Adenosine triphosphate => Hydrogen ion + Xylulose 5-phosphate + ADP; enzyme: cplx0-7466
Adenosine triphosphate + Water + L-Histidine => ADP + Hydrogen ion + L-Histidine + Phosphate (PMID 21988831); enzyme: b2309 and b2307 and b2306 and b2308
Undecaprenyl-diphospho-N-acetylmuramoyl-(N-acetylglucosamine)-L-alanyl-D-glutamyl-meso-2,6-diaminopimeloyl-D-alanyl-D-alanine + two linked disacharide pentapeptide murein units (uncrosslinked, middle of chain) => Hydrogen ion + Undecaprenyl diphosphate + three linked disacharide pentapeptide murein units (uncrosslinked, middle of chain) (PMID 21988831); enzyme: b3396 and b1069
2 Undecaprenyl-diphospho-N-acetylmuramoyl-(N-acetylglucosamine)-L-alanyl-D-glutamyl-meso-2,6-diaminopimeloyl-D-alanyl-D-alanine => 2 Hydrogen ion + 2 Undecaprenyl diphosphate + two linked disacharide pentapeptide murein units (uncrosslinked, middle of chain) (PMID 21988831); enzyme: b3396 and b1069
Undecaprenyl-diphospho-N-acetylmuramoyl-(N-acetylglucosamine)-L-alanyl-D-glutamyl-meso-2,6-diaminopimeloyl-D-alanyl-D-alanine + two linked disacharide pentapeptide murein units (uncrosslinked, middle of chain) => Hydrogen ion + Undecaprenyl diphosphate + three linked disacharide pentapeptide murein units (uncrosslinked, middle of chain) (PMID 21988831); enzyme: b0149 and b1069
2 Undecaprenyl-diphospho-N-acetylmuramoyl-(N-acetylglucosamine)-L-alanyl-D-glutamyl-meso-2,6-diaminopimeloyl-D-alanyl-D-alanine => 2 Hydrogen ion + 2 Undecaprenyl diphosphate + two linked disacharide pentapeptide murein units (uncrosslinked, middle of chain) (PMID 21988831); enzyme: b0149 and b1069
Undecaprenyl-diphospho-N-acetylmuramoyl-(N-acetylglucosamine)-L-alanyl-D-glutamyl-meso-2,6-diaminopimeloyl-D-alanyl-D-alanine + two linked disacharide pentapeptide murein units (uncrosslinked, middle of chain) => Hydrogen ion + Undecaprenyl diphosphate + three linked disacharide pentapeptide murein units (uncrosslinked, middle of chain) (PMID 21988831); enzyme: b1069 and b2519
2 Undecaprenyl-diphospho-N-acetylmuramoyl-(N-acetylglucosamine)-L-alanyl-D-glutamyl-meso-2,6-diaminopimeloyl-D-alanyl-D-alanine => 2 Hydrogen ion + 2 Undecaprenyl diphosphate + two linked disacharide pentapeptide murein units (uncrosslinked, middle of chain) (PMID 21988831); enzyme: b1069 and b2519
Phosphoenolpyruvic acid + Sorbitol => Pyruvic acid + Sorbitol-6-phosphate (PMID 21988831); enzyme: b2415 and b2416 and b2702 and b2704 and b2703
Phosphoenolpyruvic acid + Ascorbic acid => L-Ascorbate 6-phosphate + Pyruvic acid (PMID 21988831); enzyme: b2415 and b2416 and b4195 and b4194 and b4193
Adenosine triphosphate + Water + L-Leucine => ADP + Hydrogen ion + L-Leucine + Phosphate (PMID 21988831); enzyme: b3454 and b3455 and b3457 and b3460 and b3456
Adenosine triphosphate + Water + L-Alanine => ADP + L-Alanine + Hydrogen ion + Phosphate (PMID 21988831); enzyme: b3454 and b3455 and b3457 and b3460 and b3456
Adenosine triphosphate + Water + L-Threonine => ADP + Hydrogen ion + Phosphate + L-Threonine (PMID 21988831); enzyme: b3454 and b3455 and b3457 and b3460 and b3456
Adenosine triphosphate + Water + L-Isoleucine => ADP + Hydrogen ion + L-Isoleucine + Phosphate (PMID 21988831); enzyme: b3454 and b3455 and b3457 and b3460 and b3456
Adenosine triphosphate + Water + L-Valine => ADP + Hydrogen ion + Phosphate + L-Valine (PMID 21988831); enzyme: b3454 and b3455 and b3457 and b3460 and b3456
Adenosine triphosphate + Water + L-Leucine => ADP + Hydrogen ion + L-Leucine + Phosphate (PMID 21988831); enzyme: b3454 and b3455 and b3457 and b3458 and b3456
Phosphoenolpyruvic acid + Trehalose => Pyruvic acid + Trehalose 6-phosphate (PMID 21988831); enzyme: b2417 and b2415 and b2416 and b4240
Phosphoenolpyruvic acid + Sucrose => Pyruvic acid + Sucrose-6-phosphate (PMID 21988831); enzyme: b2417 and b2429 and b2415 and b2416
Phosphoenolpyruvic acid + N-Acetyl-D-muramoate => N-Acetylmuramic acid 6-phosphate + Pyruvic acid (PMID 21988831); enzyme: b2417 and b2429 and b2415 and b2416
Ethanolamine => Acetaldehyde + Ammonium (PMID 21988831); enzyme: b2440 and b2441
4 Hydrogen ion + IscU with bound [2Fe-2S] cluster => [2Fe-2S] iron-sulfur cluster + IscU scaffold protein (PMID 21988831); enzyme: b2528 and b2529
4 Hydrogen ion + IscU with bound [4Fe-4S] cluster => [4Fe-4S] iron-sulfur cluster + IscU scaffold protein (PMID 21988831); enzyme: b2528 and b2529
IscS with bound sulfur + MoaD Protein with bound AMP + NADH => Adenosine monophosphate + IscS sulfur acceptor protein + MoaD Protein with thiocarboxylate + NAD (PMID 21988831); enzyme: b2530 and b0784
[2Fe-1S] desulfurated iron-sulfur cluster + IscS with bound sulfur + IscU scaffold protein => 4 Hydrogen ion + IscS sulfur acceptor protein + IscU with bound [2Fe-2S] cluster (PMID 21988831); enzyme: b2530 and b2529
Adenosine triphosphate + Dehydroglycine + 1-Deoxy-D-xylulose 5-phosphate + Hydrogen ion + IscS with bound sulfur + NADPH => 4-Methyl-5-(2-phosphoethyl)-thiazole + Adenosine monophosphate + Carbon dioxide + 2 Water + IscS sulfur acceptor protein + NADP + Pyrophosphate (PMID 21988831); enzyme: b2530 and b3992 and b3990 and b0423 and b4407
Hydrogen ion + NADH + Oxygen + Hydrocinnamic acid => Cis-3-(3-carboxyethyl)-3,5-cyclohexadiene-1,2-diol + NAD (PMID 21988831); enzyme: b2538 and b2539 and b2540 and b2542
Adenosine triphosphate + Water + Carnitine => ADP + Carnitine + Hydrogen ion + Phosphate (PMID 21988831); enzyme: b2677 and b2678 and b2679
Adenosine triphosphate + Water + L-Proline => ADP + Hydrogen ion + Phosphate + L-Proline (PMID 21988831); enzyme: b2677 and b2678 and b2679
Adenosine triphosphate + Water + Crotonobetaine => ADP + Crotonobetaine + Hydrogen ion + Phosphate (PMID 21988831); enzyme: b2677 and b2678 and b2679
Hydrogen ion + NADH + 2 Nitric oxide => Water + Nitrous oxide + NAD (PMID 21988831); enzyme: b2710 and b2711
Phosphoenolpyruvic acid + Arbutin => Arbutin 6-phosphate + Pyruvic acid (PMID 21988831); enzyme: b3722 and b2415 and b2416
Phosphoenolpyruvic acid + Arbutin => Arbutin 6-phosphate + Pyruvic acid (PMID 21988831); enzyme: b2715 and b2415 and b2416
Adenosine triphosphate + Guanosine triphosphate + Water + Sulfate => Adenosine phosphosulfate + Guanosine diphosphate + Phosphate + Pyrophosphate (PMID 21988831); enzyme: b2751 and b2752
FAD + Hydrogen ion + NADPH => FADH2 + NADP (PMID 21988831); enzyme: b2763 and b2764
Hydrogen ion + NADPH + Oxidized Thioredoxin => NADP + Reduced Thioredoxin (PMID 21988831); enzyme: b3781 and b0888
Hydrogen ion + NADPH + Oxidized Thioredoxin => NADP + Reduced Thioredoxin (PMID 21988831); enzyme: b0888 and b2582
acyl carrier protein + Adenosine triphosphate + Palmitic acid => Adenosine monophosphate + Palmitoyl-ACP (n-C16:0ACP) + Pyrophosphate (PMID 21988831); enzyme: b2836 and b1094
acyl carrier protein + Adenosine triphosphate + Caprylic acid => Adenosine monophosphate + Octanoyl-ACP (n-C8:0ACP) + Pyrophosphate (PMID 21988831); enzyme: b2836 and b1094
acyl carrier protein + Adenosine triphosphate + Decanoate (N-C10:0) => Adenosine monophosphate + Decanoyl-ACP (n-C10:0ACP) + Pyrophosphate (PMID 21988831); enzyme: b2836 and b1094
acyl carrier protein + Adenosine triphosphate + Dodecanoate (N-C12:0) => Adenosine monophosphate + Dodecanoyl-ACP (n-C12:0ACP) + Pyrophosphate (PMID 21988831); enzyme: b2836 and b1094
acyl carrier protein + Adenosine triphosphate + Hexadecenoate (n-C16:1) => Adenosine monophosphate + cis-hexadec-9-enoyl-[acyl-carrier protein] (n-C16:1) + Pyrophosphate (PMID 21988831); enzyme: b2836 and b1094
acyl carrier protein + Adenosine triphosphate + Octadecanoate (N-C18:0) => Adenosine monophosphate + Octadecanoyl-ACP (n-C18:0ACP) + Pyrophosphate (PMID 21988831); enzyme: b2836 and b1094
acyl carrier protein + Adenosine triphosphate + Octadecenoate (N-C18:1) => Adenosine monophosphate + cis-octadec-11-enoyl-[acyl-carrier protein] (n-C18:1) + Pyrophosphate (PMID 21988831); enzyme: b2836 and b1094
acyl carrier protein + Adenosine triphosphate + tetradecanoate (n-C14:0) => Adenosine monophosphate + Myristoyl-ACP (n-C14:0ACP) + Pyrophosphate (PMID 21988831); enzyme: b2836 and b1094
acyl carrier protein + Adenosine triphosphate + Tetradecenoate (N-C14:1) => Adenosine monophosphate + Pyrophosphate + cis-tetradec-7-enoyl-[acyl-carrier protein] (n-C14:1) (PMID 21988831); enzyme: b2836 and b1094
Glycine + NAD + Tetrahydrofolic acid => Carbon dioxide + 5,10-Methylene-THF + NADH + Ammonium (PMID 21988831); enzyme: b2904 and b2903 and b2905 and b0116
Formic acid + Hydrogen ion => Carbon dioxide + Hydrogen (gas) (PMID 21988831); enzyme: b4079 and b2481 and b2482 and b2483 and b2484 and b2485 and b2486 and b2487 and b2488 and b2489 and b2490
Formic acid + Hydrogen ion => Carbon dioxide + Hydrogen (gas) (PMID 21988831); enzyme: b4079 and b2719 and b2720 and b2721 and b2722 and b2723 and b2724
Glycolic acid + Ubiquinone-8 => Glyoxylic acid + Ubiquinol-8 (PMID 21988831); enzyme: b2979 and b4467 and b4468
Glycolic acid + Menaquinone 8 => Glyoxylic acid + Menaquinol 8 (PMID 21988831); enzyme: b2979 and b4467 and b4468
2-Demethylmenaquinone 8 + Glycolic acid => 2-Demethylmenaquinol 8 + Glyoxylic acid (PMID 21988831); enzyme: b2979 and b4467 and b4468
Adenosine triphosphate + Water + (enterobacterial common antigen)x4 core oligosaccharide lipid A => ADP + Hydrogen ion + Phosphate + (enterobacterial common antigen)x4 core oligosaccharide lipid A (PMID 21988831); enzyme: b3200 and b3201 and b3199 and b4261 and b4262
Adenosine triphosphate + Water + (O16 antigen)x4 core oligosaccharide lipid A => ADP + Hydrogen ion + Phosphate + (O16 antigen)x4 core oligosaccharide lipid A (PMID 21988831); enzyme: b3200 and b3201 and b3199 and b4261 and b4262
Adenosine triphosphate + Water + cold adapted KDO(2)-lipid (A) => ADP + Hydrogen ion + Phosphate + cold adapted KDO(2)-lipid (A) (PMID 21988831); enzyme: b3200 and b3201 and b3199 and b4261 and b4262
Adenosine triphosphate + Water + core oligosaccharide lipid A => ADP + Hydrogen ion + Phosphate + core oligosaccharide lipid A (PMID 21988831); enzyme: b3200 and b3201 and b3199 and b4261 and b4262
Adenosine triphosphate + Water + core oligosaccharide lipid A diphosphate => ADP + Hydrogen ion + Phosphate + core oligosaccharide lipid A diphosphate (PMID 21988831); enzyme: b3200 and b3201 and b3199 and b4261 and b4262
Adenosine triphosphate + Water + KDO2-Lipid A => ADP + Hydrogen ion + Phosphate + KDO2-Lipid A (PMID 21988831); enzyme: b3200 and b3201 and b3199 and b4261 and b4262
Adenosine triphosphate + Water + 4-Amino-4-deoxy-L-arabinose modified core oligosaccharide lipid A => ADP + Hydrogen ion + Phosphate + 4-Amino-4-deoxy-L-arabinose modified core oligosaccharide lipid A (PMID 21988831); enzyme: b3200 and b3201 and b3199 and b4261 and b4262